MNXR113759: kanamycin-A:NADP+ oxidoreductase

Reaction: 2'-dehydrokanamycin A (MNXM116267) + H(+) (MNXM1) + NADPH (MNXM738702) = kanamycin A (MNXM5195) + NADP(+) (MNXM5)
Mass and charge balanced.
Compounds:
- 2'-dehydrokanamycin A (MNXM116267; chebi:72757), C18H38N4O11, charge 4, SMILES [NH3+]C[C@H]1O[C@H](O[C@H]2[C@H](O)[C@@H](O[C@H]3O[C@H](CO)[C@@H](O)[C@H]([NH3+])[C@H]3O)[C@H]([NH3+])C[C@@H]2[NH3+])C(=O)[C@@H](O)[C@@H]1O
- H(+) (MNXM1; mnx:PROTON), H, charge 1, SMILES [H+]
- NADPH (MNXM738702; chebi:57783), C21H26N7O17P3, charge -4, SMILES NC(=O)C1=CN([C@@H]2O[C@H](COP(=O)([O-])OP(=O)([O-])OC[C@H]3O[C@@H](N4C=NC5=C4N=CN=C5N)[C@H](OP(=O)([O-])[O-])[C@@H]3O)[C@@H](O)[C@H]2O)C=CC1
- kanamycin A (MNXM5195; chebi:58214), C18H40N4O11, charge 4, SMILES [NH3+]C[C@H]1O[C@H](O[C@H]2[C@H](O)[C@@H](O[C@H]3O[C@H](CO)[C@@H](O)[C@H]([NH3+])[C@H]3O)[C@H]([NH3+])C[C@@H]2[NH3+])[C@H](O)[C@@H](O)[C@@H]1O
- NADP(+) (MNXM5; chebi:58349), C21H25N7O17P3, charge -3, SMILES NC(=O)C1=CC=C[N+]([C@@H]2O[C@H](COP(=O)([O-])OP(=O)([O-])OC[C@H]3O[C@@H](N4C=NC5=C4N=CN=C5N)[C@H](OP(=O)([O-])[O-])[C@@H]3O)[C@@H](O)[C@H]2O)=C1
EC numbers: 1.1.1.355 (2'-dehydrokanamycin reductase)

The same reaction in each source database:
- KEGG R10417 (kanamycin-A:NADP+ oxidoreductase): Kanamycin A + NADP+ <=> 2'-Dehydrokanamycin A + NADPH + H+
- MetaCyc RXN-14402: kanamycin A + NADP+ <= 2'-dehydrokanamycin A + NADPH + H+
- Rhea 35835: 2'-dehydrokanamycin A + NADPH + H(+) = kanamycin A + NADP(+)
- ModelSEED rxn40221 (kanamycin A:NADP+ oxidoreductase): NADP + Kanamycin A = NADPH + H+ + 2'-Dehydrokanamycin A
